DCPS (Homo sapiens): relations recorded in Comparative Toxicogenomics Database
Pathway Commons computed the links between genes from records about chemicals. Many just mean that two genes share a chemical or a treatment in the cited papers.

DCPS has its expression controlled by FGF2 [PMID 37664457].
DCPS is affected by 1-chloro-2,4-dinitrobenzene; 2,2',4,4'-Tetrabromodiphenyl ether [PMID 31675489]; 2,4,6-tribromophenol [PMID 31675489]; 2,4-dibromophenyl 2,4,6-tribromophenyl ether [PMID 31675489]; 2-methylcholine [PMID 21179406]; 3,3',5,5'-tetrabromobisphenol A [PMID 31675489]; 4,4'-sulfonyldiphenol [PMID 31601247]; Aflatoxin B2 alpha [PMID 30157460]; Arsenic [PMID 25304211]; FR900359 [PMID 37730182]; T-2 toxin [PMID 31863870]; aristolochic acid A [PMID 33212167]; benzo[a]pyrene [PMID 19770486, 20064835, 27901495]; benzo[e]pyrene [PMID 30157460]; benzoates [PMID 29472718]; bisphenol A [PMID 31675489, 34186270, 37567409]; bisphenol F [PMID 34186270]; bortezomib [PMID 20977926]; cadmium dichloride [PMID 24527689]; cobalt dichloride [PMID 19320972]; copper(II) sulfate [PMID 19549813]; coumestrol [PMID 19167446]; cyclosporin A [PMID 25562108, 27989131]; decabromodiphenyl ether [PMID 31675489]; doxorubicin [PMID 29803840].
DCPS is affected by ivermectin [PMID 32959892]; methapyrilene [PMID 30157460]; paracetamol [PMID 21420995, 33387578]; pinostrobin [PMID 37777166]; potassium chromate [PMID 22714537]; quercetin [PMID 21632981]; sunitinib [PMID 31533062]; temozolomide [PMID 31758290]; urethane [PMID 28818685]; valproic acid [PMID 29154799].